Orai3 (MGI:MGI:3039586)
Organism: Mus musculus
Type: Gene Ontology causal activity model

Annotated activities:
- Orai3 acts causally upstream of or within store-operated calcium entry [PMID 17343823]
Other statements:
- Orai3 (located in membrane) [PMID 17343823]